A KEGG ortholog group

[Diseases]
  Oculopharyngodistal myopathy (H02513)

[Functional classification]
  KEGG Orthology (KO) > Brite Hierarchies > Protein families: genetic information processing > Membrane trafficking
  KEGG Orthology (KO) > Brite Hierarchies > Protein families: signaling and cellular processes > Cilium and associated proteins
  Membrane trafficking > Endosome - Lysosome transport > Rab GTPases and associated proteins > Rab associated proteins
  Cilium and associated proteins > Primary cilia and associated proteins > Other primary cilia associated proteins

The ortholog described above: RILP-like protein 1
KEGG ortholog K20173
Symbol: RILPL1

[Genes in model organisms]
  Homo sapiens (human): RILPL1
  Mus musculus (house mouse): Rilpl1
  Drosophila melanogaster (fruit fly): Rilpl
  Caenorhabditis elegans (nematode): rilp-1
  Rattus norvegicus (rat): Rilpl1
  Danio rerio (zebrafish): rilpl1

[References]
  Wang T et al. A unique region of RILP distinguishes it from its related proteins in its regulation of lysosomal morphology and interaction with Rab7 and Rab34. Mol Biol Cell 15:815-26 (2004) PMID:14668488
